iUTI89_1310: Glyoxylate Metabolism
Organism: Escherichia coli UTI89
4 reactions and 4 genes.

1. Glycerate kinase (GLYCK), EC 2.7.1.31
   ATP + (R)-Glycerate -> 3-Phospho-D-glycerate + ADP + H+  (cytosol)
   Genes: ybbZ [UTI89_C0542]

2. Glycolate dehydrogenase (NAD) (GLYCLTDx), EC 1.1.1.79, 1.1.1.26, 1.1.1.29
   Glyoxylate + H+ + Nicotinamide adenine dinucleotide - reduced -> Glycolate + Nicotinamide adenine dinucleotide  (cytosol)
   Genes: yiaE [UTI89_C4093] or ycdW [UTI89_C1154]

3. Glycolate dehydrogenase (NADP) (GLYCLTDy), EC 1.1.1.79
   Glyoxylate + H+ + Nicotinamide adenine dinucleotide phosphate - reduced -> Glycolate + Nicotinamide adenine dinucleotide phosphate  (cytosol)
   Genes: ycdW [UTI89_C1154] or yiaE [UTI89_C4093]

4. Glyoxalate carboligase (GLXCL), EC 4.1.1.47
   2 Glyoxylate + H+ -> 2-Hydroxy-3-oxopropanoate + CO2  (cytosol)
   Genes: gcl [UTI89_C0536]

Genes: ybbZ, yiaE, ycdW, gcl